Reactions of EC class 5.3.2 outside named pathways (BKMS-react)

- oxaloacetate tautomerase (EC 5.3.2.2): keto-Oxaloacetate = enol-oxaloacetate
   note: natural substrates
   ids: KEGG R00363; MetaCyc OXALOACETATE-TAUTOMERASE-RXN; BRENDA BR242
-  (EC 5.3.2.M1): (2Z,4Z)-2-hydroxyhepta-2,4-dienedioate = (4Z)-2-oxohept-4-enedioate
   note: natural substrates
   ids: MetaCyc RXN1K-87; BRENDA BR51730
- 2-hydroxymuconate tautomerase (EC 5.3.2.6): 2-hydroxy-2,4-pentadienoate = 2-oxopent-3-enoic acid
   note: natural substrates
   ids: SABIO-RK 14755; BRENDA BS419258
- 2-hydroxymuconate tautomerase (EC 5.3.2.6): (2Z)-2-hydroxypenta-2,4-dienoate = (3E)-2-oxopent-3-enoate
   note: natural substrates
   ids: MetaCyc RXN-13459
- 4-oxalomesaconate tautomerase (EC 5.3.2.8): (2E)-2-(2-methylprop-2-en-1-ylidene)-4-oxopentanedioic acid = (2Z,4E)-2-hydroxy-4-(2-methylprop-2-en-1-ylidene)pent-2-enedioic acid
   note: natural substrates
   ids: BRENDA BS415822
- 2,3-diketo-5-methylthiopentyl-1-phosphate enolase (EC 5.3.2.5): 5-methylthioribulose 1-phosphate = 1-thiomethyl-D-xylulose 5-phosphate + 1-thiomethyl-D-ribulose 5-phosphate
   note: natural substrates
   ids: BRENDA BS416442
- phenylpyruvate tautomerase (EC 5.3.2.1); 2-hydroxymuconate tautomerase (EC 5.3.2.6): phenylenolpyruvate = phenylpyruvate
   note: natural substrates
   ids: BRENDA BS401641
- 2,3-diketo-5-methylthiopentyl-1-phosphate enolase (EC 5.3.2.5): 2,3-diketo-1-phosphohexane = 2-hydroxy-3-keto-l-phospho-l-hexene
   note: natural substrates
   ids: BRENDA BS417839
- 2-hydroxymuconate tautomerase (EC 5.3.2.6): 2-oxo-4(E)-hexenedioate = 2-oxo-3(E)-hexenedioate
   note: natural substrates
   ids: BRENDA BS419263